Text mining of the figure suggests these Homo sapiens genes: FGFR3, DECR1, GPR162, DYM, CXCL17, DMTN

Caption: Integrated biochemical pathways altered in the non-DM control (NC) and DM groups with different treatments after 12 weeks of intervention. Differential expressed metabolites (DEMs) are presented in boxplots. Analysis was performed using one-way ANOVA with Turkey’s post hoc analysis. * p < 0.05, where n = 6 per group. Created in Biorender, Rusli, N. (2025) https://app.biorender.com/illustrations/663e9f24013d4f49abe2c210?slideId=6ddf030d-aa30-4ee7-a5d2-774a32c4190a, accessed on 12 September 2025
Paper: Exploring the Effects of Palm Tocotrienol-Rich Fraction in Diabetic Peripheral Neuropathy Rat’s Model: An Untargeted Metabolomic Profiling and Correlation Study. Noradliyanti Rusli, et al. Int J Mol Sci. 2025 Dec;26(23). PMC12692528, F6
Pathway figure: Integrated biochemical pathways altered in the non-DM control (NC) and DM groups with different treatments after 12 weeks of intervention
